Manganese

Organism: Bacillus subtilis 168
Source: SubtiWiki functional category

Genes and their functions:
- meeF (BSU_02920): resistance to Mn2+ intoxication, co-translocational metalation of Mn2+-dependent membrane and extracellular enzymes
   product: manganese resistance protein
   reaction: co-translocational metalation of Mn2+-dependent membrane and extracellular enzymes [PMID 37794032]
   localization: cell membrane [PMID 18763711]
- meeY (BSU_13440): resistance to Mn2+ intoxication, co-translocational metalation of Mn2+-dependent membrane and extracellular enzymes
   product: manganese resistance protein
   reaction: co-translocational metalation of Mn2+-dependent membrane and extracellular enzymes [PMID 37794032]
   localization: cell membrane [PMID 37794032]
- mneP (BSU_05470): Mn(II) export
   product: manganese (II) efflux pump
   reaction: efflux of Mn(II) [PMID 27748968]; efflux of iron [PMID 36748638]
   localization: cell membrane (according to UniProt)
- mneS (BSU_06320): Mn(II) export
   product: manganese (II) efflux pump
   reaction: efflux of Mn(II) [PMID 27748968]; efflux of iron [PMID 36748638]
   localization: cell membrane (according to UniProt)
- mntA (BSU_30770): manganese uptake
   product: manganese ABC transporter (binding protein)
   localization: cell membrane (according to Swiss-Prot),  extracellular lipoprotein (signal peptide) [PMID 18957862]
- mntB (BSU_30760): manganese uptake
   product: manganese ABC transporter (ATP-binding protein)
   localization: cell membrane (according to UniProt)
- mntC (BSU_30750): manganese uptake
   product: manganese ABC transporter (membrane protein)
   localization: cell membrane (according to UniProt)
- mntD (BSU_30740): manganese uptake
   product: manganese ABC transporter (permease)
   localization: cell membrane (according to UniProt)
- mntH (BSU_04360): manganese uptake
   product: manganese transporter (proton symport))
   reaction: uptake of Mn2+
   localization: cell membrane (according to UniProt)
- mntR (BSU_24520): regulation of manganese transport
   product: transcriptional regulator (DtxR family)
   reaction: dual regulatory protein, responds to heightened Mn(2+) availability by repressing the expression of uptake transporters and activating the expression of efflux proteins [PMID 40044701]
   cofactors: Mn2+ acts as co-repressor/ co-activator (according to [PMID 20408793])
   effectors: Mn2+ ions facilitate DNA binding and thus repression or activation of the genes of the MntR regulon [PMID 36674477]
- ywlD (BSU_36940): unknown
   product: putative Mn2+ efflux pump
   localization: cell membrane (according to UniProt)

Parent categories: Cellular processes > Homeostasis > Trace metal homeostasis (Cu, Zn, Ni, Mn, Mo)
